MNXR108440: S-adenosyl-L-methionine:mRNA (guanine-N7-)-methyltransferase

Reaction: S-adenosyl-L-homocysteine (MNXM1102167) + m7G(5')pppR-mRNA (MNXM92449) = S-adenosyl-L-methionine (MNXM1363767) + G(5')pppPur-mRNA (MNXM92324)
Mass and charge balanced.
Compounds:
- S-adenosyl-L-homocysteine (MNXM1102167; chebi:57856), C14H20N6O5S, charge 0, SMILES NC1=NC=NC2=C1N=CN2[C@@H]1O[C@H](CSCC[C@H]([NH3+])C(=O)[O-])[C@@H](O)[C@H]1O
- m7G(5')pppR-mRNA (MNXM92449; keggC:C02339), C26H42N5O29P5*3, charge 1, SMILES [*][C@@H]1O[C@H](COP(=O)(O)O[C@H]2[C@@H](O)[C@H]([*])O[C@@H]2COP(=O)(O)O[C@H]2[C@@H](O)[C@H]([*])O[C@@H]2COP(=O)(O)OP(=O)(O)OP(=O)(O)OC[C@H]2O[C@@H](N3C=[N+](C)C4=C3N=C(N)NC4=O)[C@H](O)[C@@H]2O)[C@@H](O)[C@H]1O
- S-adenosyl-L-methionine (MNXM1363767; chebi:59789), C15H23N6O5S, charge 1, SMILES C[S+](CC[C@H]([NH3+])C(=O)[O-])C[C@H]1O[C@@H](N2C=NC3=C2N=CN=C3N)[C@H](O)[C@@H]1O
- G(5')pppPur-mRNA (MNXM92324; keggC:C02031), C25H39N5O29P5*3, charge 0, SMILES [*][C@@H]1O[C@H](COP(=O)(O)O[C@H]2[C@@H](O)[C@H]([*])O[C@@H]2COP(=O)(O)O[C@H]2[C@@H](O)[C@H]([*])O[C@@H]2COP(=O)(O)OP(=O)(O)OP(=O)(O)OC[C@H]2O[C@@H](N3C=NC4=C3N=C(N)NC4=O)[C@H](O)[C@@H]2O)[C@@H](O)[C@H]1O
EC numbers: 2.1.1.56 (mRNA (guanine-N(7))-methyltransferase)

The same reaction in each source database:
- KEGG R03805 (S-adenosyl-L-methionine:mRNA (guanine-N7-)-methyltransferase): S-Adenosyl-L-methionine + G(5')pppPur-mRNA + H+ <=> S-Adenosyl-L-homocysteine + m7G(5')pppR-mRNA
- ModelSEED rxn06490 (S-Adenosyl-L-methionine:mRNA (guanine-N7-)-methyltransferase; R03805): S-Adenosyl-L-methionine + G(5')pppR-RNA = S-Adenosyl-homocysteine + m7G(5')pppR-RNA
